Organism: Bos taurus
Source: CORUM
Cell line: brain
Purification: coimmunoprecipitation; affinity chromatography technologies
Reference: PMID 7654227

Subunits (6):
- RAB3A (RAB3A, member RAS oncogene family): Ras-related protein Rab-3A
- STX1A (syntaxin 1A): Syntaxin-1A
- SYT1 (synaptotagmin 1): Synaptotagmin-1
- SNAP25 (synaptosome associated protein 25): Synaptosomal-associated protein 25
- STX1B (syntaxin 1B): Syntaxin-1B
- VAMP2 (vesicle associated membrane protein 2): Vesicle-associated membrane protein 2

Complex: SNARE complex (STX1A, STX1B, SNAP25, RAB3A, SYT1, VAMP2)
SNARE (N-ethylmaleimide-sensitive factor attachment protein receptor) complexes are responsible for membrane fusion in the secretory pathway.VAMP/synaptobrevin-2 exists exclusively on the synaptic vesicle membrane and serves as a v-SNARE,while syntaxins 1A and 1 B are mostly on the presynaptic plasma membrane and thus t-SNAREs.The SNARE hypothesis proposes that fusion in membrane transport occurs by combination between a SNARE in the transport vesicle (v-SNARE)and a SNARE in the target membrane (t-SNARE).
Synonyms: Docking/fusion complex
Functions: vesicle fusion; synaptic vesicle transport; synaptic vesicle exocytosis
